(S)-norcoclaurine synthase
KEGG ortholog K13382
Symbol: NCS
EC: 3.5.99.14

[Reactions catalysed]
* 3,4-Dihydroxyphenylacetaldehyde + Dopamine <=> (S)-Norlaudanosoline + H2O (R04084)
* 4-Hydroxyphenylacetaldehyde + Dopamine <=> (S)-Norcoclaurine + H2O (R04305)

[Pathways]
* Isoquinoline alkaloid biosynthesis (map00950)
* Metabolic pathways (map01100)
* Biosynthesis of secondary metabolites (map01110)

[Modules]
* Reticuline biosynthesis, dopamine + 4HPAA => (S)-reticuline (M00943)

[Functional classification]
* Enzymes > 3. Hydrolases > 3.5  Acting on carbon-nitrogen bonds, other than peptide bonds > 3.5.99  In other compounds > 3.5.99.14  (S)-norcoclaurine synthase

[Cross-references]
* GO: 0050474

[References]
* Luk LY et al. Mechanistic studies on norcoclaurine synthase of benzylisoquinoline alkaloid biosynthesis: an enzymatic Pictet-Spengler reaction. Biochemistry 46:10153-61 (2007) doi:10.1021/bi700752n
* Samanani N et al. Molecular cloning and characterization of norcoclaurine synthase, an enzyme catalyzing the first committed step in benzylisoquinoline alkaloid biosynthesis. Plant J 40:302-13 (2004) doi:10.1111/j.1365-313X.2004.02210.x
